Unfolded protein response pathways
The Unfolded Protein Response in Breast Cancer. Eoghan P. McGrath, et al. Cancers (Basel). 2018 Oct;10(10):344. PMC6211039, F2

The unfolded protein response (UPR) is mediated by PKR-like ER kinase (PERK), activating transcription factor 6 (ATF6), and inositol-requiring enzyme 1 (IRE1) signaling. Unfolded proteins within the endoplasmic reticulum (ER) lumen lead to activation of ER stress sensors by sequestering glucose-regulated protein 78 kDa (GRP78). ATF4, ATF6f, and spliced x-box binding protein 1 (XBP1s) are adaptive transcription factors activated by the PERK, ATF6, and IRE1 signaling branches respectively, and promote expression of chaperones and protein degradation pathway components. The UPR also engages degradation of cytosolic RNA (regulated IRE1 dependent decay (RIDD) function) and activation of c-Jun N-terminal kinase (JNK) through IRE1, and inhibition of global protein synthesis through PERK.

Automatic matches of the figure's words to Homo sapiens gene names (unchecked): TRAF2, ATF6, ATF4, EIF2A
